Relations of Homo sapiens TTLL4 in PhosphoSitePlus, through Pathway Commons

TTLL4 has its phosphorylation controlled by NEK5 [PMID 34084286].